A drug

Properties
- Formula: C25H29I2NO3. HCl
- Exact mass: 681.0004
- Mol weight: 681.77

Efficacy
- Antiarrhythmic, Potassium channel blocker

Targets
- KCND3
- KCNH2
- KCNQ1
- KCNJ3
- KCNJ5
- KCNJ8
- KCNJ11
- KCNJ12
- ADRA1
- ADRB1
- SCN1A
- SCN2A
- SCN3A
- SCN4A
- SCN5A
- SCN8A
- SCN9A
- SCN10A
- SCN11A

Pathways of the targets
- Calcium signaling pathway (hsa04020)
- cGMP-PKG signaling pathway (hsa04022)
- cAMP signaling pathway (hsa04024)
- Neuroactive ligand-receptor interaction (hsa04080)
- Adrenergic signaling in cardiomyocytes (hsa04261)
- Vascular smooth muscle contraction (hsa04270)

Metabolism
- Enzyme: CYP3A4

Class
- Cardiovascular agent
- DG01456  Adrenergic receptor agonist
- DG01455  beta-Adrenergic receptor agonist
- DG01451  beta1-Adrenergic receptor agonist
- DG01653  Antiarrhythmics
- DG01648  Class III antiarrhythmic agent
- Metabolizing enzyme substrate
- DG01633  CYP3A/CYP3A4 substrate
- DG02913  CYP3A4 substrate

Name of this drug: Amiodarone hydrochloride (JP18/USP)
KEGG drug D00636
Also called: Ancaron (TN); Cordarone (TN); Nexterone (TN)

Products
- AMIODARONE HCI (HF Acquisition Co LLC), AMIODARONE HYDROCHLORIDE (A-S Medication Solutions), AMIODARONE HYDROCHLORIDE (A-S Medication Solutions), AMIODARONE HYDROCHLORIDE (Advagen Pharma Limited), AMIODARONE HYDROCHLORIDE (American Health Packaging), AMIODARONE HYDROCHLORIDE (AuroMedics Pharma LLC), AMIODARONE HYDROCHLORIDE (Aurobindo Pharma Limited), AMIODARONE HYDROCHLORIDE (AvPAK), AMIODARONE HYDROCHLORIDE (Bryant Ranch Prepack), AMIODARONE HYDROCHLORIDE (Bryant Ranch Prepack), AMIODARONE HYDROCHLORIDE (Bryant Ranch Prepack), AMIODARONE HYDROCHLORIDE (Cardinal Health 107), AMIODARONE HYDROCHLORIDE (Cardinal Health 107), AMIODARONE HYDROCHLORIDE (Chartwell RX), AMIODARONE HYDROCHLORIDE (Dr. Reddy's Labratories), AMIODARONE HYDROCHLORIDE (Fresenius Kabi USA), AMIODARONE HYDROCHLORIDE (Fresenius Kabi USA), AMIODARONE HYDROCHLORIDE (Gland Pharma Limited), AMIODARONE HYDROCHLORIDE (Golden State Medical Supply), AMIODARONE HYDROCHLORIDE (HF Acquisition Co LLC), AMIODARONE HYDROCHLORIDE (HF Acquisition Co LLC), AMIODARONE HYDROCHLORIDE (Henry Schein), AMIODARONE HYDROCHLORIDE (Henry Schein), AMIODARONE HYDROCHLORIDE (Hikma Pharmaceuticals USA), AMIODARONE HYDROCHLORIDE (Major Pharmaceuticals), AMIODARONE HYDROCHLORIDE (McKesson Corporation dba SKY Packaging), AMIODARONE HYDROCHLORIDE (Medical Purchasing Solutions), AMIODARONE HYDROCHLORIDE (Medical Purchasing Solutions), AMIODARONE HYDROCHLORIDE (Medical Purchasing Solutions), AMIODARONE HYDROCHLORIDE (Medical Purchasing Solutions), AMIODARONE HYDROCHLORIDE (Medical Purchasing Solutions), AMIODARONE HYDROCHLORIDE (Mylan Institutional LLC), AMIODARONE HYDROCHLORIDE (Mylan Institutional LLC), AMIODARONE HYDROCHLORIDE (NCS HealthCare of KY), AMIODARONE HYDROCHLORIDE (NCS HealthCare of KY), AMIODARONE HYDROCHLORIDE (ProPharma Distribution), AMIODARONE HYDROCHLORIDE (REMEDYREPACK), AMIODARONE HYDROCHLORIDE (REMEDYREPACK), AMIODARONE HYDROCHLORIDE (REMEDYREPACK), AMIODARONE HYDROCHLORIDE (Slate Run Pharmaceuticals), AMIODARONE HYDROCHLORIDE (Sun Pharmaceutical Industries), AMIODARONE HYDROCHLORIDE (Unichem Pharmaceuticals (USA)), AMIODARONE HYDROCHLORIDE (Zhejiang Poly Pharm.), AMIODARONE HYDROCHLORIDE (Zydus Lifesciences Limited), AMIODARONE HYDROCHLORIDE (Zydus Pharmaceuticals USA), PACERONE (Aphena Pharma Solutions - Tennessee), PACERONE (Bryant Ranch Prepack), PACERONE (Upsher-Smith Laboratories)

Classification
- Anatomical Therapeutic Chemical (ATC) classification > C CARDIOVASCULAR SYSTEM > C01 CARDIAC THERAPY > C01B ANTIARRHYTHMICS, CLASS I AND III > C01BD Antiarrhythmics, class III > C01BD01 Amiodarone
- USP drug classification > Cardiovascular Agents > Antiarrhythmics > Vaughn Williams-Class III > Amiodarone
- Therapeutic category of drugs in Japan > 2  Agents affecting individual organs > 21  Cardiovascular agents > 212  Antiarrhythmic agents > 2129  Others
- Drug groups > Cardiovascular agent > DG01456  Adrenergic receptor agonist > DG01455  beta-Adrenergic receptor agonist > DG01451  beta1-Adrenergic receptor agonist > DG00204  Amiodarone
- Drug groups > Cardiovascular agent > DG01653  Antiarrhythmics > DG01648  Class III antiarrhythmic agent > DG00204  Amiodarone
- Drug groups > Metabolizing enzyme substrate > DG01633  CYP3A/CYP3A4 substrate > DG02913  CYP3A4 substrate > DG00204  Amiodarone
- Drug classes > Cardiovascular agent > DG01653  Antiarrhythmics
- Target-based classification of drugs > G Protein-coupled receptors > Rhodopsin family > Adrenaline > ADRA1
- Target-based classification of drugs > G Protein-coupled receptors > Rhodopsin family > Adrenaline > ADRB1
- Target-based classification of drugs > Ion channels > Voltage-gated ion channels > Sodium channels > SCN1A
- Target-based classification of drugs > Ion channels > Voltage-gated ion channels > Sodium channels > SCN2A
- Target-based classification of drugs > Ion channels > Voltage-gated ion channels > Sodium channels > SCN3A
- Target-based classification of drugs > Ion channels > Voltage-gated ion channels > Sodium channels > SCN4A
- Target-based classification of drugs > Ion channels > Voltage-gated ion channels > Sodium channels > SCN5A
- Target-based classification of drugs > Ion channels > Voltage-gated ion channels > Sodium channels > SCN8A
- Target-based classification of drugs > Ion channels > Voltage-gated ion channels > Sodium channels > SCN9A
- Target-based classification of drugs > Ion channels > Voltage-gated ion channels > Sodium channels > SCN10A
- Target-based classification of drugs > Ion channels > Voltage-gated ion channels > Sodium channels > SCN11A
- Target-based classification of drugs > Ion channels > Voltage-gated ion channels > Potassium channels > KCND3
- Target-based classification of drugs > Ion channels > Voltage-gated ion channels > Potassium channels > KCNH2
- Target-based classification of drugs > Ion channels > Voltage-gated ion channels > Potassium channels > KCNQ1
- Target-based classification of drugs > Ion channels > Voltage-gated ion channels > Inward rectifier channels (Kir) > KCNJ3
- Target-based classification of drugs > Ion channels > Voltage-gated ion channels > Inward rectifier channels (Kir) > KCNJ5
- Target-based classification of drugs > Ion channels > Voltage-gated ion channels > Inward rectifier channels (Kir) > KCNJ8
- Target-based classification of drugs > Ion channels > Voltage-gated ion channels > Inward rectifier channels (Kir) > KCNJ11
- Target-based classification of drugs > Ion channels > Voltage-gated ion channels > Inward rectifier channels (Kir) > KCNJ12
- Drugs listed in the Japanese Pharmacopoeia > Chemicals
- Drug metabolizing enzymes and transporters [br08309.html] > Drug metabolizing enzymes

Comment
- Therapeutic category: 2129
- ATC code: C01BD01
- Chemical structure group: DG00204
- Product (DG00204): D00636<JP/US>

Cross-references
- CAS: 19774-82-4
- PubChem: 7847702
- ChEBI: 2664
- LigandBox: D00636
- NIKKAJI: J231.357J
